L-arginyl-[dinitrogen reductase] (cpd42078) in ModelSEED biochemistry

Formed in:
- H2O + N(omega)-alpha-(ADP-D-ribosyl)-L-arginyl-[dinitrogen reductase] <=> ADPribose + L-arginyl-[dinitrogen reductase] (rxn48913)
Consumed in:
- NAD + L-arginyl-[dinitrogen reductase] <=> H+ + Nicotinamide + N(omega)-alpha-(ADP-D-ribosyl)-L-arginyl-[dinitrogen reductase] (rxn49186)